Relations of Homo sapiens TRBV27 in Comparative Toxicogenomics Database, through Pathway Commons

TRBV27 is affected by silicon dioxide [PMID 23806026].